Ortholog: acyl-CoA thioesterase 8
KEGG ortholog K11992
Symbol: ACOT8, PTE
EC: 3.1.2.27

## Reactions catalysed
Chenodeoxycholate + CoA <=> Chenodeoxycholoyl-CoA + H2O (R03974)
Choloyl-CoA + H2O <=> Cholic acid + CoA (R07296)

## Pathways
Primary bile acid biosynthesis (map00120)
Metabolic pathways (map01100)
Peroxisome (map04146)

## Modules
Bile acid biosynthesis, cholesterol => cholate/chenodeoxycholate (M00104)

## Functional classification
Enzymes > 3. Hydrolases > 3.1  Acting on ester bonds > 3.1.2  Thioester hydrolases > 3.1.2.27  choloyl-CoA hydrolase

## Genes in model organisms
Homo sapiens (human): ACOT8
Mus musculus (house mouse): Acot8
Caenorhabditis elegans (nematode): C37H5.13, F25E2.3
Rattus norvegicus (rat): Acot8
Danio rerio (zebrafish): acot8

## Cross-references
GO: 0033882

## References
Ishizuka M et al. Overexpression of human acyl-CoA thioesterase upregulates peroxisome biogenesis. Exp Cell Res 297:127-41 (2004) doi:10.1016/j.yexcr.2004.02.029
